CHST11 (Homo sapiens): relations recorded in Comparative Toxicogenomics Database
Gene-to-gene relations here were derived automatically, often by joining two papers through a shared chemical. They need not mean that one gene acts on the other.

CHST11 has its expression controlled by GNAQ [PMID 36430902]; TGFB1 [PMID 30165855].
CHST11 has its state changed by ABCB1 [PMID 25728017, 28903495]; ALAD [PMID 16341691, 19515364, 20510440, 28903495, 30025905, 30081045]; ALDH2 [PMID 28212632, 28903495]; AQP7 [PMID 11972053, 32406909]; AQP9 [PMID 11972053, 19341753, 32406909]; AS3MT [PMID 28537708, 32406909]; BACH1 [PMID 28903495, 36096218]; CTSL [PMID 23968587, 32406909]; GCLM [PMID 25728017, 28903495]; GSTO1 [PMID 16930657, 32406909]; GSTT1 [PMID 25728017, 28903495]; HECTD4 [PMID 28212632, 28903495]; MT2A [PMID 22005883, 28903495]; MYL2 [PMID 28212632, 28903495]; PNP [PMID 12928150, 19248796, 32406909]; SLC11A2 [PMID 25483413, 28903495]; SLC4A7 [PMID 17687451, 28903495]; SLCO1B1 [PMID 16479312, 32406909]; STIM1 [PMID 24953315, 28903495]; TRPC1 [PMID 24953315, 28903495]; VDR [PMID 19515364, 20692022, 23433214, 28903495].
CHST11 is affected by (-)-epigallocatechin 3-gallate [PMID 22079256]; 17beta-estradiol [PMID 30165855, 31614463]; 2-palmitoylglycerol [PMID 37199045]; 3'-amino-3'-deoxy-N(6),N(6)-dimethyladenosine [PMID 15585670]; Aflatoxin B2 alpha [PMID 30157460]; CGP 52608 [PMID 28238834]; FR900359 [PMID 36430902]; Thrombin [PMID 36430902]; aflatoxin B1 [PMID 30157460]; all-trans-retinoic acid [PMID 23724009, 33167477]; arsenite(3-) [PMID 32406909]; benzo[a]pyrene [PMID 20064835, 21569818, 27901495, 30157460]; benzo[e]pyrene [PMID 30157460]; bisphenol A [PMID 31601247]; bortezomib [PMID 20977926]; butanal [PMID 26079696]; calcitriol [PMID 16002434]; chromium(6+) [PMID 30690063]; cisplatin [PMID 19561079]; cyclosporin A [PMID 20106945]; doxorubicin [PMID 29803840]; fulvestrant [PMID 31601247]; lead(0) [PMID 28903495]; methapyrilene [PMID 30157460]; methylmercury chloride [PMID 28001369].
CHST11 is affected by nickel atom [PMID 24768652, 25583101]; nickel sulfate [PMID 22714537]; paracetamol [PMID 29067470]; perfluorononanoic acid [PMID 32588087]; phenobarbital [PMID 19159669]; potassium chromate [PMID 22079256, 22714537]; progesterone [PMID 21540246]; propanal [PMID 26079696]; silicon dioxide [PMID 25895662]; sodium arsenite [PMID 22714537, 28589171]; sodium dodecyl sulfate [PMID 31734321]; sunitinib [PMID 31533062]; triclosan [PMID 30510588]; valproic acid [PMID 22045034, 23179753, 24935251, 25979313, 27188386, 29154799].
CHST11 is in a complex with G3BP1; RORA.